Relations of Homo sapiens DOLPP1 in HumanCyc, through Pathway Commons
Pathway Commons derived these pairs by rule from the database's reactions. Any PMIDs belong to those reactions, and may not test the pair.

DOLPP1 catalyses a step that precedes the step catalysed by ALG5 [PMID 6243292, 10359825]; DPAGT1 [PMID 6243292, 9451016, 12872255, 22492991, 22742743]; DPM1 [PMID 6243292, 10835346]; DPM2 [PMID 6243292, 10835346]; DPM3 [PMID 6243292, 10835346].
DOLPP1 controls consumption of dolichyl diphosphate [PMID 6243292, 12137737].
DOLPP1 controls production of dolichyl phosphate.